HNRNPCP7 (Homo sapiens): relations recorded in Comparative Toxicogenomics Database

HNRNPCP7 is affected by aristolochic acid A [PMID 33212167].